Reaction: Monobromobisphenol A <-> Bisphenol A + Hydrobromic acid (SABIO-RK)
Pathways: Bisphenol degradation; Microbial metabolism in diverse environments
KEGG Reaction: R06879